Type: phenotype
Organism: Homo sapiens

Curated causal relations that act on it:
- CCP110 (Centriolar coiled-coil protein of 110 kDa) down-regulates [this phenotype] (indirect).
  Evidence (PMID 12361598; Homo sapiens): Reduction in CP110 Protein Levels or Loss of CP110 Phosphorylation Promotes Centrosome Separation.
- CEP250 (Centrosome-associated protein CEP250) down-regulates [this phenotype].
  Evidence (PMID 24035387; Homo sapiens, HeLa cell): C-Nap1 and rootletin have been previously reported to be the important centrosome linker components involved in centrosome cohesion.
  Evidence (PMID 24769208; Homo sapiens, HeLa cell): C-NAP1 which is located in the proximal ends of the centriole is an important factor for maintaining cohesion of centrioles in interphase
- CROCC (Rootletin) down-regulates [this phenotype].
  Evidence (PMID 24035387; Homo sapiens, HeLa cell): C-Nap1 and rootletin have been previously reported to be the important centrosome linker components involved in centrosome cohesion.

Regulated entity: Centrosome_separation
Identifier: SIGNOR-PH177